A compound

Properties
  Formula: C20H28N6O13PR(C5H8O6PR)n

Reactions
  ATP + L-Glutamate + tRNA(Gln) <=> AMP + Diphosphate + this compound (R03651, EC 6.1.1.24)
  Glutaminyl-tRNA + L-Glutamate + Orthophosphate + ADP <=> this compound + L-Glutamine + ATP + H2O (R03905, EC 6.3.5.7)

Pathways
  Aminoacyl-tRNA biosynthesis (map00970)
  Metabolic pathways (map01100)

Name of this compound: L-Glutamyl-tRNA(Gln)
KEGG compound C06112
Also called: Glu-tRNA(Gln); Glutamyl-tRNA(Gln)

Cross-references
  PubChem: 8374
  ChEBI: 29165
